Pathway figure: LKB1-AMPK pathway: metabolism and growth control in tumor suppression
Paper: The LKB1-AMPK pathway: metabolism and growth control in tumor suppression. David B. Shackelford, et al. Nat Rev Cancer. ;9(8):563-575. PMC2756045, F4
Candidate Homo sapiens genes, from OCR of the figure and alias matching: CDC42, APC, CTNNB1, MAP2

Caption: The Par complex, composed of an atypical PKC family member, the Par-3 scaffold, the cdc42-binding Par-6, and cdc42 phosphorylates a number of downstream polarity proteins, including LKB1, the MARK family, and Lethal giant larvae (LGL). LKB1 also requires a signal from E-cadherin to be recruited and competent to phosphorylate AMPK at the adherens junction. LKB1-dependent AMPK activation is known to modulate the phosphorylation state of myosin light chain (MLC) in Drosophila mutants, which may be through indirect regulation of the kinase (MLCK) and phosphatase (MYPT1) for MLC. LKB1-dependent MARK kinases in turn phosphorylate the Par-3 scaffold, hence leading to the mutual exclusion of the Par complex and the MARK kinases within the cell. MARKs also are well-established to phosphorylate MAPs including tau, MAP2, and MAP4, and have been reported to phosphorylate DLG and Dishevelled (DVL) proteins in some contexts.
